Organism: Homo sapiens

Regulation collected from pathway and interaction resources:
MAP3K3 (Mitogen-activated protein kinase kinase kinase 3) acts on [this gene product] [PhosphoPoint, SPIKE; PMID 14743216, 17145710]
MYC (Myc proto-oncogene protein) activates [this gene product] [SPIKE; PMID 17093053, 17353931]
RIPK3 (Receptor-interacting serine/threonine-protein kinase 3) acts on [this gene product] [PhosphoPoint, SPIKE; PMID 14743216, 17145710]
EPHB2 (Ephrin type-B receptor 2) activates [this gene product] [SIGNOR; PMID 26195670]

Intercellular roles and location: intracellular

Target: MYO1B
Identifier: O43795
Protein name: Unconventional myosin-Ib